MNXR131654: S-methyl-5'-thioadenosine phosphorylase

Reaction: 2,6-Diaminopurine + 5-(methylsulfanyl)-alpha-D-ribose 1-phosphate = 5'-Deoxy-5'-(methylthio)-2,6-diaminopurine-ribonucleoside + phosphate
Not balanced or not checked.
Compounds:
- 2,6-Diaminopurine (MNXM1363467; sabiorkM:28228)
- 5-(methylsulfanyl)-alpha-D-ribose 1-phosphate (MNXM1363840; chebi:58533), C6H11O7PS, charge -2, SMILES CSC[C@H]1O[C@H](OP(=O)([O-])[O-])[C@H](O)[C@@H]1O
- 5'-Deoxy-5'-(methylthio)-2,6-diaminopurine-ribonucleoside (MNXM166491; sabiorkM:28229)
- phosphate (MNXM9; chebi:43474), HO4P, charge -2, SMILES [H]OP(=O)([O-])[O-]
EC numbers: 2.4.2.28 (S-methyl-5'-thioadenosine phosphorylase)

The same reaction in each source database:
- SABIO-RK 12986: 5-Methylthio-D-ribose 1-phosphate + 2,6-Diaminopurine = Phosphate + 5'-Deoxy-5'-(methylthio)-2,6-diaminopurine-ribonucleoside
